Reaction: Phosphatidic acid (homo sapiens) (MNXM1107824) + O-Arachidonoyl ethanolamine (MNXM722507) = 1-arachidonoyl-sn-glycero-3-phosphoethanolamine (MNXM32717) + H2O (WATER)
Not balanced or not checked.
Compounds:
- Phosphatidic acid (homo sapiens) (MNXM1107824; biggM:pa_hs), C5H5O8P*2, charge -2, SMILES [*]C(=O)OCC(COP(=O)([O-])[O-])OC([*])=O
- O-Arachidonoyl ethanolamine (MNXM722507; chebi:183424), C22H37NO2, charge 0, SMILES CCCCC/C=C\C/C=C\C/C=C\C/C=C\CCCC(=O)OCCN
- 1-arachidonoyl-sn-glycero-3-phosphoethanolamine (MNXM32717; chebi:64395), C25H44NO7P, charge 0, SMILES CCCCC/C=C\C/C=C\C/C=C\C/C=C\CCCC(=O)OC[C@@H](O)COP(=O)(O)OCCN
- H2O (WATER; mnx:WATER), H2O, charge 0, SMILES [H]O[H]

The same reaction in each source database:
- BiGG: H+ + Phosphatidic acid (homo sapiens) + O-Arachidonoyl Ethanolamine = H2O H2O + 1-Arachidonoyl-Sn-Glycero-3-Phosphoethanolamine

Names: Formation of O-Arachidonoyl Ethanolamine

Source identifiers: BiGG ARACHETH
MetaNetX MNXR154701
